Smpdl3b: innate immunity interactions
Curated in InnateDB. Organism: Mus musculus.

- Smpdl3b interacts with Tlr3 (physical association). coimmunoprecipitation, epithelial cell, embryonic kidney cell line, PMID 26095358
- Smpdl3b interacts with Tlr4 (physical association). coimmunoprecipitation, epithelial cell, embryonic kidney cell line, PMID 26095358
- Smpdl3b interacts with Tlr7 (physical association). coimmunoprecipitation, epithelial cell, embryonic kidney cell line, PMID 26095358
- Smpdl3b interacts with Tlr9 (physical association). coimmunoprecipitation, epithelial cell, embryonic kidney cell line, PMID 26095358